Seed development (part 2 of 3)
Organism: Arabidopsis thaliana. WikiPathways WP2279.
Classified as: regulatory pathway; signaling pathway; obsolete plant cell

- AT5G50100: Projected from TAIR, homologous to LOC_Os04g57310 (Thioredoxin-like).
- AT5G50100: thiol-disulphide oxidoreductase DCC
- ASKTHETA (SK32): Projected from TAIR, homologous to LOC_Os10g37740 (Shaggy kinase).
- AT2G47060 (PTI1-4): Projected from TAIR, homologous to LOC_Os05g04520 (Pto kinase Interactor 1).
- PMI1: Projected from TAIR, homologous to LOC_Os09g38090 (LOC_Os09g38090).
- PCNA2: Projected from TAIR, homologous to LOC_Os02g56130 (PCNA).
- PCNA2: Proliferating cell nuclear antigen expressed strongly in the shoot apical meristem
- GDSL-like Lipase: SGNH_plant_lipase
- PP2A-1: Projected from TAIR, homologous to LOC_Os02g12580 (PP2A-3).
- SEN1: Projected from TAIR, homologous to LOC_Os11g38930 (TRNA endonuclease).
- SEN1: catalytic C-terminal domain containing protein
- SSIV (SS4): Projected from TAIR, homologous to LOC_Os05g45720 (SSIVb).
- SSIV (SS4): Also called ALK
- UGT74F1: Projected from TAIR, homologous to LOC_Os04g12960 (UDP-glucosyl transferase).
- WRKY11: Projected from TAIR, homologous to LOC_Os04g21950 (WRKY 51).
- WRKY11: ABA-inducible & GA-repressible WRKY 51 by itself also represses activation of Amy2A by GAMYB
- AT5G35460: Projected from TAIR, homologous to LOC_Os01g40280 (RSR1).
- UBC2: Projected from TAIR, homologous to LOC_Os03g57790 (RAD6).
- UBC2: transcripts of both OsRad6 and OsSgt1 were found to be strongly expressed in the proliferating tissues such SAM
- AT5G02230: Projected from TAIR, homologous to LOC_Os03g16670 (HAD-like).
- AT5G16730: Projected from TAIR, homologous to LOC_Os05g02820 (Myosin like).
- SS3: Projected from TAIR, homologous to LOC_Os04g53310 (SSIIIb).
- SS3: Also called ALK
- AT1G30230 (eEF-1Bb1): Projected from TAIR, homologous to LOC_Os03g29260 ( EF-1-d2).
- AT1G30230 (eEF-1Bb1): Elongation factor 1 beta 2
- PKT3: Projected from TAIR, homologous to LOC_Os02g57260 (Keto acyl CoA thiolase).
- AT1G47390: Projected from TAIR, homologous to LOC_Os07g35050 (OsFBX237).
- AT1G47390: Cdc2-related protein kinase
- bZIP68: Projected from TAIR, homologous to LOC_Os12g13170 (ZIP-1a).
- eIFiso4G1: Projected from TAIR, homologous to LOC_Os04g42140 (eif(iso)4g).
- CRU1 (CRA1): Projected from TAIR, homologous to LOC_Os03g31360 (GluA-3).
- TEM2 (RAV2): Projected from TAIR, homologous to LOC_Os01g49830 (RAV1-like).
- AT2G46140: Projected from TAIR, homologous to LOC_Os05g50710 (LEA 14-A).
- GABA permease: Amino acid/polyamine transporter
- AT5G44080: Projected from TAIR, homologous to LOC_Os01g64730 (OSE2).
- AT5G44080: bZIP transcription factor domain containing protein
- MPK1: Projected from TAIR, homologous to LOC_Os02g05480 (MAPK2).
- MPK1: UniProt:MAPK2, BIMK1, MAP3, MAPK5, MPK3, MSRMK2
- AT2G05830: Projected from TAIR, homologous to LOC_Os11g11050 (IDI2).
- AT2G05830: Initiation factor 2 subunit family protein
- ATERF4: Projected from TAIR, homologous to LOC_Os01g58420 (AP37).
- GBSSII: Also called ALK
- AT4G25160: Projected from TAIR, homologous to LOC_Os06g04880 (Ser/thr PK).
- AT3G17850: Projected from TAIR, homologous to LOC_Os03g50390 (LOC_Os03g50390).
- AT3G17850: Protein Kinase-UniProt ID
- AT2G28440: Projected from TAIR, homologous to LOC_Os05g13940 (PRP1).
- AT1G56560 (A/N-InvA): Projected from TAIR, homologous to LOC_Os01g22900 (INV2).
- AT1G56560 (A/N-InvA): Neutral/alkaline invertase 2 Assigned as NA-INV1 by Nemeth D and Hanumappa M (10/21/2010)
- GLT1: Projected from TAIR, homologous to LOC_Os05g48200 (Phosphoglucomutase).
- AT2G45300: Projected from TAIR, homologous to LOC_Os06g04280 ( EPSPS1).
- AT2G45300: 5-Enolpyruvylshikimate-3-phosphate synthase 1
- CYCD4;1: Projected from TAIR, homologous to LOC_Os07g42860 (CycD2-2).
- ATAMY1: Projected from TAIR, homologous to LOC_Os09g28400 (Amy3A).
- AT5G59010 (BSK5): Projected from TAIR, homologous to LOC_Os03g61010 (TPR-PK).
- AT5G59010 (BSK5): Putative protein kinase
- SPS-Zm: sucrose-phosphate synthase-Zea mays= named after table III on Yamakawa et al. (2007)
- AT5G47490: Projected from TAIR, homologous to LOC_Os06g01650 (FERTILLIN).
- Disease resistance-like: LIM domain-containing protein, putative, expressed
- AT4G31340: Projected from TAIR, homologous to LOC_Os08g40790 (bip129 ).
- KAB1: Projected from TAIR, homologous to LOC_Os02g57240 (KOB1).
- KAB1: Probable voltage-gated potassium channel subunit beta
- GPA1 (GP ALPHA 1): Projected from TAIR, homologous to LOC_Os05g26890 (GP-alpha-1).
- GPA1 (GP ALPHA 1): G-alpha protein also called GPA1/D1/GA1
- AT1G22410: Projected from TAIR, homologous to LOC_Os03g27230 (DAHPS1).
- AT1G22410: 3-deoxy-D-arabino heptulosonate-7-phosphate synthase 1
- AT5G36160: Projected from TAIR, homologous to LOC_Os02g20360 (NAAT1).
- AT5G36160: nicotianamine aminotransferase
- SS3: Projected from TAIR, homologous to LOC_Os08g09230 (SSIIIa/ Flo5).
- SS3: expression diminished during grain filling at high temperatures
- AMY3: Projected from TAIR, homologous to LOC_Os01g51754 (Amy4A).
- NAC2 (NAC078): Projected from TAIR, homologous to LOC_Os02g57650 (NAC2).
- AT1G60900: Projected from TAIR, homologous to LOC_Os11g41820 (U2 snRNP).
- SPS-So: sucrose-phosphate synthase-Saccharum officinarum= named after table III on Yamakawa et al. (2007)
- PR1: Projected from TAIR, homologous to LOC_Os01g28450 (Pr1b).
- CRU1 (CRA1): Projected from TAIR, homologous to LOC_Os10g26060 (GluA-2).
- ATMTAN2 (AT4G34840): Projected from TAIR, homologous to LOC_Os06g02220 (MTN).
- ATMTAN2 (AT4G34840): Methylthioadenosine/S-adenosyl homocysteine nucleosidase
- AT3G44620: Projected from TAIR, homologous to LOC_Os08g44320 (Phosphotyrosine).
- AT1G33260: Projected from TAIR, homologous to LOC_Os02g43290 (Ser/thr PK).
- ZOS1-15: Salt-stress ABA related
- SEP3: Projected from TAIR, homologous to LOC_Os08g41950 (MADS7/45).
- SEP3: also called MADS 45, AGL6, M79
- ATARD2: Projected from TAIR, homologous to LOC_Os03g06620 (ARD2).
- ATARD2: 1,2-dihydroxy-3-keto-5-methylthiopentene dioxygenase 2; Also called IDI1 and SIP2A
- MYB33: Projected from TAIR, homologous to LOC_Os01g59660 (GAMYB).
- MYB33: regulates GA induction of Amy2A
- ALDH7B4: Projected from TAIR, homologous to LOC_Os09g26880 (ALDH7).
- ALDH7B4: Needed for seed maturation and viability. Expression Patterns during Seed Development Correspond with Pigment Accumulation Patterns in Seeds Plays a role in the removal of MDA that forms during seed desiccation
- WRKY40: Projected from TAIR, homologous to LOC_Os02g08440 (WRKY 71).
- WRKY40: ABA-inducible & GA-repressible Interaction between WRKY 51 and 71 enhances the binding affinity of WRKY71 to the Amy32b promoter WRKY 71 by itself also represses activation of Amy2A by GAMYB
- CIB22: Projected from TAIR, homologous to LOC_Os06g50000 (Complex 1L).
- CIB22: Assigned as Complex 1L by Nemeth D and Hanumappa M (10/21/2010) complex 1 family protein-like (LYR family)
- PROLM26: Prolamin precursor, also called RP5
- LOC_Os01g14110: Assigned as bHLH-tf by Nemeth D and Hanumappa M (10/21/2010)
- TAP46: Projected from TAIR, homologous to LOC_Os12g04290 (TAP46).
- AAP6: Projected from TAIR, homologous to LOC_Os07g04180 (Permease).
- SSII-3: expression diminished during grain filling at high temperatures
- SUS6: Projected from TAIR, homologous to LOC_Os04g24430 (SuSy6).
- SUS6: Sucrose synthase 6
- AT5G59210: Projected from TAIR, homologous to LOC_Os03g16120 (Myosin like).
- Sub9: Amino acid transporters
- AT3G60320: Projected from TAIR, homologous to LOC_Os10g41310 (DUF630).
- AT3G60320: Symbol assigned by Nemeth D and Hanumappa M (08/19/2010)
- PHT4;3: Projected from TAIR, homologous to LOC_Os01g63290 (PHT4;3).
- PHT4;3: Na+ dep inorg phosphate cotransporter
- msrB-1: 2 more IDs found on Gramene. Hence called 1, 2 and 3 to differentiate. LOC_Os06g27760=msrB-2, LOC_Os05g33510=msrB-3 (D Nemeth and M Hanumappa 08/17/2010).
- AT5G59750 (RIBA3): Projected from TAIR, homologous to LOC_Os05g38570 (GTP cyclohydrolase).
- AT5G59750 (RIBA3): GTP cyclohydrolase II/3,4-dihydroxy-2-butanone-4-phosphate synthase
- UCH3: Projected from TAIR, homologous to LOC_Os02g43760 (Ubiquitin proteinase).
- UCH3: ubiquitin carboxyl-terminal hydrolase, family 1, putative, expressed
- PP2A-1: Projected from TAIR, homologous to LOC_Os06g37660 (PP2A1).
- BMY7 (BAM1): Projected from TAIR, homologous to LOC_Os10g32810 (Bam 5).
- ERF15: Projected from TAIR, homologous to LOC_Os03g64260 (AP2 domain ).
- SUVR4: Projected from TAIR, homologous to LOC_Os02g40770 (SET domain protein).
- SUVR4: histone-lysine N-methyltransferase
- HCF173: Projected from TAIR, homologous to LOC_Os06g49120 (UOS1).
- HCF173: NAD(P)-binding/Rossman fold
- SPK: required for storage product accumulation during seed development seed-specific protein kinase
- AG: Projected from TAIR, homologous to LOC_Os01g10504 (MADS 3).
- AG: Also called RAG
- USP1: ETFP adenine nucleotide
- AT1G06890: Projected from TAIR, homologous to LOC_Os01g07310 (GPT2-B).
- AT1G06890: Assigned as GPT-B by Nemeth D and Hanumappa M (10/21/2010)
- ATBT1 (SHS1): Projected from TAIR, homologous to LOC_Os05g07900 (BT1-1).
- SPS-Hv: sucrose-phosphate synthase-Hordeum vulgare= named after table III on Yamakawa et al. (2007)
- AT3G29010: Projected from TAIR, homologous to LOC_Os08g33810 (LPLA).
- NAS2: NA synthase gene 2
- AT1G78420: Projected from TAIR, homologous to LOC_Os02g14720 (GW2).
- AT1G78420: encodes a RING protein with E3 ubiquitin ligase activity
- AT1G20810: Projected from TAIR, homologous to LOC_Os02g02550 (UGP ).
- DEP: Haloacid dehalogenase-like hydrolase family protein
- flavanone 3-hydroxylase: 2-oxoglutarate (2OG) - Fe(II) oxygenase
- BBTI4: Bowman-Birk type bran trypsin inhibitor
- PPROL 14 E: 13 kDa Prolamin, also called PPROL 14, PPROL 4A, PPROL 7, PG5a, PROLM 8, PROLM 9, UniProt ID: Q95737
- CWINV2: Projected from TAIR, homologous to LOC_Os02g33110 (CIN1).
- AGD6: Projected from TAIR, homologous to LOC_Os03g17020 (ADP ribosylation GTPase).
- AGL6: Projected from TAIR, homologous to LOC_Os02g45770 (MADS 6).
- AGL6: Also called MFO1
- CRU1 (CRA1): Projected from TAIR, homologous to LOC_Os02g16830 (GLUB4).
- SUS3: Projected from TAIR, homologous to LOC_Os03g22120 (SuSy4).
- SUS3: Sucrose synthase 4
- GRF7: Projected from TAIR, homologous to LOC_Os02g36974 (GF14-e).
- CDKA1 (CDC2): Projected from TAIR, homologous to LOC_Os03g02680 (CDKA-1).
- anac103: Projected from TAIR, homologous to LOC_Os05g35170 (IDEF2).
- anac103: IDE-binding factor 2
- SUS4: Projected from TAIR, homologous to LOC_Os03g28330 (SUS1).
- SUS4: Sucrose synthase 1
- AT2G46420: Projected from TAIR, homologous to LOC_Os01g12080 (LOC_Os01g12080).
- ATAMY1: Projected from TAIR, homologous to LOC_Os08g36900 (Amy3E).
- prx61: Class III peroxidase 61
- MADS 13: Also called MAF1
- SWEET3: Projected from TAIR, homologous to LOC_Os05g12320 (SWEET3a).
- EMB2729: Projected from TAIR, homologous to LOC_Os06g26234 (BEIII).
- sks17: Projected from TAIR, homologous to LOC_Os07g02810 (Pectinesterase).
- AREB3: Projected from TAIR, homologous to LOC_Os05g41070 (AREB).
- PPDK: Projected from TAIR, homologous to LOC_Os03g31750 (PPDKA).
- PPDK: Assigned as GPT-B by Nemeth D and Hanumappa M (10/21/2010)
- ATPU1 (LDA): Projected from TAIR, homologous to LOC_Os04g08270 (PUL).
- ATPU1 (LDA): expression diminished during grain filling at high temperatures
- COL9: Projected from TAIR, homologous to LOC_Os02g49230 (CCT/B-box zinc finger ).
- CWINV2: Projected from TAIR, homologous to LOC_Os04g33720 (CIN3).
- TUBB3: Tubulin beta-3 chain
- EFE: Projected from TAIR, homologous to LOC_Os09g27750 (ACO1).
- AT3G12630 (SAP5): Projected from TAIR, homologous to LOC_Os08g39450 (SAP11).
- AT3G12630 (SAP5): Also called ZFP60
- SVP: Projected from TAIR, homologous to LOC_Os03g08754 (MADS 47).
- SVP: Also called MDP
- DMAS1: Deoxymugineic acid synthase1
- RBCL: Projected from TAIR, homologous to LOC_Os10g21268 (rbcL).
- CWINV2: Projected from TAIR, homologous to LOC_Os04g33740 (CIN2).
- AT5G52580: Projected from TAIR, homologous to LOC_Os02g48000 (DEK1).
- GL3: Projected from TAIR, homologous to LOC_Os04g47080 (RA).
- GL3: seed coat color, endosperm color
- AtHsp90.2 (HSP81-2): Projected from TAIR, homologous to LOC_Os09g30418 (HSP90).
- AtHsp90.2 (HSP81-2): Also called HSP81-2
- GF14F: G-box factor 14-3-3 f
- PSB29: Projected from TAIR, homologous to LOC_Os07g37250 (THF1).
- PSB29: Inositol phosphatase
- ADK2: Projected from TAIR, homologous to LOC_Os02g41590 (OsAK).
- ADK2: Adenosine kinase
- ALDH10A8: Projected from TAIR, homologous to LOC_Os08g32870 (BADH2).
- ALDH10A8: SCENTED KERNEL 2 (fragrance) betaine-aldehyde dehydrogenase 2
- GPT2: Projected from TAIR, homologous to LOC_Os08g08840 (GPT1).
- BEI: expression diminished during grain filling at high temperatures
- ING1: Projected from TAIR, homologous to LOC_Os03g04980 (PHD zf).
- AT1G04770: Projected from TAIR, homologous to LOC_Os05g43040 (Male sterility protein).
- AT1G57720: Projected from TAIR, homologous to LOC_Os06g37440 (EF-1-g3).
- AT1G57720: eEF-1B gamma 3
- CDF2: Projected from TAIR, homologous to LOC_Os07g48570 (AOPBP-L).
- VIP1: Projected from TAIR, homologous to LOC_Os11g06170 (bZIP).
- CKX4: Projected from TAIR, homologous to LOC_Os01g10110 (CKX2/ Gn1a).
- CKX4: Cytokinin oxidase/dehydrogenase 2
- EIN3: Projected from TAIR, homologous to LOC_Os03g20780 (EIL1).
- AHOX: Associated with HOX family protein, expressed (UniProt Q8LN25)- Assigned as AHOX by Nemeth D and Hanumappa M (08/19/2010)
- SMT1: Projected from TAIR, homologous to LOC_Os07g10600 (Smt1-1).
- SMT1: Cycloartenol-C24-methyltransferase
- SBE2.2: Projected from TAIR, homologous to LOC_Os02g32660 (SBEIIb).
- SBE2.2: expression diminished during grain filling at high temperatures
- MTACP1 (MTACP-1): Projected from TAIR, homologous to LOC_Os07g12150 (Acyl carrier).
- FIB: Projected from TAIR, homologous to LOC_Os09g04790 (Fibrillin).
- AT4G33150: Projected from TAIR, homologous to LOC_Os02g54254 (OsLKR).
- anac075: Projected from TAIR, homologous to LOC_Os01g09550 (NAC075).
- ATVDAC2: Projected from TAIR, homologous to LOC_Os03g10510 (VDAC5).
- NAS3: Projected from TAIR, homologous to LOC_Os03g19427 (NAS1).
- NAS3: NA synthase gene 1
- scpl40: Projected from TAIR, homologous to LOC_Os07g46350 (SCP40).
- scpl40: Serine carboxypesidase
- BT3: Projected from TAIR, homologous to LOC_Os01g66890 (BTB-TAZ).
- AT1G14710: Projected from TAIR, homologous to LOC_Os03g13560 (HRGP).
- AT1G14710: Hydroxyproline-rich glycoprotein family protein-UniPret ID
- YSL2: yellow stripe 1-like
- RALF24: Rapid ALkalinization Factor
- SUS6: Projected from TAIR, homologous to LOC_Os02g58480 (SuSy5).
- SUS6: Sucrose synthase 5
- LEC2: Projected from TAIR, homologous to LOC_Os08g01090 (IDEF1).
- LEC2: IDE-binding factor 2
- AtPHR1: Projected from TAIR, homologous to LOC_Os07g25710 (PSRR-L).
- AtPHR1: Phosphate starvation response regulator
- AT1G80570: Projected from TAIR, homologous to LOC_Os12g33230 (FBL60).
- AT1G80570: Leucine rich repeat
- MADS 1: Also called LHS1
- AT5G53050: Projected from TAIR, homologous to LOC_Os02g19650 (Hydrolase ).
- AT5G53050: Iron/ascorbate oxidoreductases
- PAKRP1L (KINESIN-12B): Projected from TAIR, homologous to LOC_Os04g28260 (Phragmoplast kinase).
- BMY1 (BAM5): Projected from TAIR, homologous to LOC_Os07g35940 (Bam 2).
- CYCA1;1: Projected from TAIR, homologous to LOC_Os01g13260 (CycA1-1).
- Retrotransposon: Sulfotransferase
- AT1G56560 (A/N-InvA): Projected from TAIR, homologous to LOC_Os03g20020 (beta-fructofuranosidase).
- AT1G56560 (A/N-InvA): Neutral/alkaline invertase 1 Assigned as NA-INV1 by Nemeth D and Hanumappa M (10/21/2010)
- AT1G22040: Projected from TAIR, homologous to LOC_Os10g21930 (FBK21).
- AT1G22040: F-box domain and kelch repeat containing protein
- AGL19: Projected from TAIR, homologous to LOC_Os10g39130 (MADS 56).
- PP2A-4: Projected from TAIR, homologous to LOC_Os03g59060 (PP2A2).
- CYP716A1: Projected from TAIR, homologous to LOC_Os07g33480 (taxane 10-beta-hydroxylase).
- CYP716A1: Glutamate synthase cytochrome P450 domain containing protein
- AT5G25940: Projected from TAIR, homologous to LOC_Os06g05010 (ENOD93-1).
- AT1G30230 (eEF-1Bb1): Projected from TAIR, homologous to LOC_Os07g42300 (EF-1-d1).
- AT1G30230 (eEF-1Bb1): EF-1B beta 1, EF-1-beta
- DPE2: Projected from TAIR, homologous to LOC_Os07g46790 (DPE2).
- DPE2: Also called ALK
- AT1G63220: Projected from TAIR, homologous to LOC_Os04g44870 (ERG3).
- ATARD2: Projected from TAIR, homologous to LOC_Os10g28350 (SIP2).
- ATARD2: 1,2-dihydroxy-3-keto-5-methylthiopentene dioxygenase 1 Ethylene induced
- AtAGAL2: Projected from TAIR, homologous to LOC_Os10g35110 (Gal1).
- EDM1 (SGT1B): Projected from TAIR, homologous to LOC_Os01g43540 (SGT1).
- EDM1 (SGT1B): Responds to salicylic acid in chemically induced biotic response
- AT2G35900: Projected from TAIR, homologous to LOC_Os01g56470 (Mal d 1-AP).
- AT4G19810 (ChiC): Projected from TAIR, homologous to LOC_Os11g27400 (GlyH).
- ABI3: Projected from TAIR, homologous to LOC_Os01g68370 (VP1).
- ABI3: Interaction with Wsi18 and Lea3 by orthology to H vulgare ABA-related Seed dormancy Interaction with Wsi18 and Lea3 by orthology to H vulgare
- AT3G20800: Projected from TAIR, homologous to LOC_Os04g52340 (Rcd1-L).
- AT3G20800: Also given LOC_Os07g37790 and LOC_Os03g57130
- DET3: Projected from TAIR, homologous to LOC_Os05g51530 (vATP synthase C).
- OsPRP1: Proline rich protein
- Amy2A: ABA-repressible and GA-inducible
- ATAF1: Projected from TAIR, homologous to LOC_Os01g66120 (SNAC2).
- PMA2 (HA2): Projected from TAIR, homologous to LOC_Os04g56160 (Plasma membrane ATPase).
- BHLH039 (bHLH39): Projected from TAIR, homologous to LOC_Os01g72370 (IRO2).
- BHLH039 (bHLH39): basic/helix-loop-helix 56
- AT4G32600: Projected from TAIR, homologous to LOC_Os02g54624 (ATP synthetase a).
- AT2G35840: Projected from TAIR, homologous to LOC_Os02g05030 (SPP2).
- AT2G35840: sucrose-phosphatase 2
- SEP3: Projected from TAIR, homologous to LOC_Os09g32948 (MADS 8).
- SEP3: Also called MADS 24
- SUS4: Projected from TAIR, homologous to LOC_Os06g09450 (SUS2).
- SUS4: Sucrose synthase 2
- AGL6: Projected from TAIR, homologous to LOC_Os04g49150 (MADS17).
- AGL6: Also called NMADS3 and RMADS213
- C3H1: Zinc finger CCCH domain-containing protein Glutaredoxin-related
- APL2: ADP-glucose Pyrophosphorylase large subunit 2, binding only happens with APS2b SSP genes examined was significantly suppressed in KD-RISBZ1/KD-RPBF expression diminished during grain filling at high temperatures
- AT1G74240: Projected from TAIR, homologous to LOC_Os03g11510 (Mitrochondrial carrier).
- AT5G42740: Projected from TAIR, homologous to LOC_Os06g14510 (PGI-b).
- MADS 22: Also called RMD1
- CRU1 (CRA1): Projected from TAIR, homologous to LOC_Os02g15090 (GluC).
- ISA1: Projected from TAIR, homologous to LOC_Os08g40930 (ISA1).
- ISA1: expression diminished during grain filling at high temperatures
- PHS2: Projected from TAIR, homologous to LOC_Os01g63270 (PHOH).
- PHS2: Also called ALK
- SUS4: Projected from TAIR, homologous to LOC_Os07g42490 (SUS3).
- SUS4: Sucrose synthase 3
- AT1G12760: Projected from TAIR, homologous to LOC_Os04g48050 (Ring ZF).
- ADG1: Projected from TAIR, homologous to LOC_Os08g25734 (APS2a).
- ADG1: Also called AGPS2, ADP-glucose Pyrophosphorylase small subunit 2; SSP genes examined was significantly suppressed in KD-RISBZ1/KD-RPBF has two different transcripts= a:in leaf, b:in endosperm; binding with APL2 and Down regulation by RISBZ1 only happens with APS2b, binding with APL1 only happens with APS2a expression diminished during grain filling at high temperatures
- ATBETAFRUCT4: Projected from TAIR, homologous to LOC_Os04g45290 (Vin1).
- RB: seed coat color, endosperm color
- AP1: Projected from TAIR, homologous to LOC_Os07g01820 (MADS 15).
- AP1: Also called RAP1A
- AT1G70820: Projected from TAIR, homologous to LOC_Os06g28194 (phosphomannomutase).
- AT1G70820: Soluble epoxide hydrolase
- ATDAD1: Projected from TAIR, homologous to LOC_Os04g32550 (DAD1).
- ATDAD1: Defender against cell death 1
- AP3: Projected from TAIR, homologous to LOC_Os06g49840 (MADS 16).
- AT1G77670: Projected from TAIR, homologous to LOC_Os09g28050 (IDI4).
- AT1G77670: asparate aminotransferase
- UGP (UGP1): Projected from TAIR, homologous to LOC_Os02g02560 (UGP2 ).
- RPBF: Functionaly redundant and compensatory expression between RISBZI and RPBF except for OsLKR/SDH double KD mutant (KD-RISBZ1/KD-RPBF) caused most expression change
- ATAMY1: Projected from TAIR, homologous to LOC_Os08g36910 (Amy3D).
- AT1G11900: Projected from TAIR, homologous to LOC_Os05g40320 (PPR bZIP).
- AT1G11900: Symbol assigned by Nemeth D and Hanumappa M (08/19/2010)
- TyrK: SAM dependent carboxyl methyltransferase
- NFXL1: Projected from TAIR, homologous to LOC_Os06g14190 (LOC_Os06g14190).
- AT1G12840 (AT1G60070): Projected from TAIR, homologous to LOC_Os06g07090 (AP-1gamma-1).
- APS1: ADP-glucose Pyrophosphorylase small subunit 1Â expression diminished during grain filling at high temperatures
- GRF7: Projected from TAIR, homologous to LOC_Os04g38870 (GF14b).
- ATAMY1: Projected from TAIR, homologous to LOC_Os02g52710 (Amy1A).
- RACK1A (ATARCA): Projected from TAIR, homologous to LOC_Os01g49290 (RACK1A).
- RACK1A (ATARCA): Also called GPB-LR/ RWD
- APT1: Projected from TAIR, homologous to LOC_Os12g39860 (APT1).
- APT1: Adenine phosphoribosyltransferase 1
- BMY8 (CT-BMY): Projected from TAIR, homologous to LOC_Os10g41550 (Bam 1).
- ATHB7 (HB-7): Projected from TAIR, homologous to LOC_Os09g35910 (HOX6).
- ATHB7 (HB-7): Cooper et al. 2003 called this leucine zipper and misnamed HOX 22 as HOX 6 (22834)
- WCRKC1: Projected from TAIR, homologous to LOC_Os02g53400 (TLR31).
- WCRKC1: Translational repressor MPT5/PUF4
- AT3G29320 (PHS1): Projected from TAIR, homologous to LOC_Os03g55090 (PHOL ).
- AT2G36950: Projected from TAIR, homologous to LOC_Os10g30450 (LOC_Os10g30450 ).
- AT2G36950: Unknown-UniProt ID
- ADG2 (APL1): Projected from TAIR, homologous to LOC_Os03g52460 (APL3).
- PSBC: Projected from TAIR, homologous to LOC_Os02g24632 (psbC ).
- ICL: Projected from TAIR, homologous to LOC_Os07g34520 (Isocitrate lyase).
- AGL44: Projected from TAIR, homologous to LOC_Os02g49840 (MADS 57).
- NFU4: Projected from TAIR, homologous to LOC_Os05g06330 (LOC_Os05g06330).
- ENODL9: Projected from TAIR, homologous to LOC_Os06g46740 (PUP2).
- AT1G57720: Projected from TAIR, homologous to LOC_Os02g12800 (EF-1-g).
- BZO2H4 (BZIP25): Projected from TAIR, homologous to LOC_Os07g08420 (RISBZ1).
- BZO2H4 (BZIP25): Functionaly redundant and compensatory expression between RISBZI and RPBF. Double Knock-Down mutant (KD-RISBZ1/KD-RPBF) caused most expression change in OsLKR/SDH
- UBP23: Projected from TAIR, homologous to LOC_Os06g08530 (bip110).
- UBP23: Putative ubiquitin-specific protease 23, BRI1-KD interacting protein 110
- SUT2: Projected from TAIR, homologous to LOC_Os02g58080 (SUT4).
- Flavin containing monooxygenase 3-like: Serine/threonine protein kinase
- Ghd7: yield potential
- AT3G15670: Projected from TAIR, homologous to LOC_Os01g50910 (Wsi18).
- AT3G15670: Interaction with TRAB1 and VP1 by orthology to H vulgare ABA and GA induced water stress + cold stress member of the group 3 Lea family Wsi18 promoter is active in the whole grain
- PGI1: Projected from TAIR, homologous to LOC_Os09g29070 (PGI-a).
- Wx1: 30% less pre-mRNA in du1 mutant line Granule-bound starch synthase expression diminished during grain filling at high temperatures
- AT1G06890: Projected from TAIR, homologous to LOC_Os05g07670 (GPT-A).
- AT1G06890: Assigned as GPT-A by Nemeth D and Hanumappa M (10/21/2010)
- AP1: Projected from TAIR, homologous to LOC_Os03g54160 (MADS 14).
- AP1: Also called AGL10, RAP1B
- ABI5: Projected from TAIR, homologous to LOC_Os01g64000 (ABI5).
- ATXDH1: Projected from TAIR, homologous to LOC_Os03g31550 (AOXDH).
- AT4G17100: Projected from TAIR, homologous to LOC_Os04g45910 (Serine protease).
- AT4G17100: Os04g0542900,
- AT2G36950: Projected from TAIR, homologous to LOC_Os03g05750 (VP2-like).
- RAR1 (PBS2): Projected from TAIR, homologous to LOC_Os02g33180 (RAR1).
- AT1G55550: Projected from TAIR, homologous to LOC_Os01g15540 (Flavin-containing monooxygenase).
- CSN5A: Projected from TAIR, homologous to LOC_Os04g56070 (CSN5).
- PROLM 24: 16 kDa Prolamin
- IMPA-2: Projected from TAIR, homologous to LOC_Os01g14950 (Importin alpha-1a).
- APRL4: Projected from TAIR, homologous to LOC_Os02g51850 (APRL3).
- APRL4: Disulfide Isomerase
- AT2G25220: Projected from TAIR, homologous to LOC_Os02g08530 (LOC_Os02g08530).
- AT2G25220: Protein Kinase-UniProt ID
- PAT1: Projected from TAIR, homologous to LOC_Os03g03450 (Anthranilate Phosphoribosyltransferase).
- ATAMY1: Projected from TAIR, homologous to LOC_Os09g28420 (Amy3B/Amy3C).
- STA1 (EMB2770): Projected from TAIR, homologous to LOC_Os10g35550 (Du1).
- STA1 (EMB2770): dull endosperm-1
- AT2G39300: Projected from TAIR, homologous to LOC_Os03g20580 (Centromere protein).
- PIP5K9: Projected from TAIR, homologous to LOC_Os02g57660 (PIP5K).
- PIP5K9: Putative phosphatidylinositol-4-phosphate 5-kinase
- BZO2H4 (BZIP25): Projected from TAIR, homologous to LOC_Os03g58250 (REB ).
- BZO2H4 (BZIP25): Symbol assigned by Nemeth D and Hanumappa M (08/19/2010)
- AT3G15670: Projected from TAIR, homologous to LOC_Os05g46480 (Lea3).
- AT3G15670: Interaction with TRAB1 and VP1 by orthology to H vulgare ABA related
- DPK4: Ser/thr/tyr kinase
- CRP (CCT): Projected from TAIR, homologous to LOC_Os10g40260 (LOC_Os10g40260 ).
- Luc7-like 2: Sarcoplasmic reticulum
- Jasmonate-induced protein: Histone H3 (Lys9) methyltransferase
- EM6 (GEA6): Projected from TAIR, homologous to LOC_Os05g28210 (OsEM).
- SBEIIa: expression diminished during grain filling at high temperatures
- AT4G03500: Projected from TAIR, homologous to LOC_Os09g17329 (Ankyrin-like protein).
- AT4G03500: Iron transporter
- ATBETAFRUCT4: Projected from TAIR, homologous to LOC_Os02g01590 (Vin 2).
- BMY3: Projected from TAIR, homologous to LOC_Os03g22790 (Bam 10).
- FBA2: Projected from TAIR, homologous to LOC_Os11g07020 (ALDP).
- CRU1 (CRA1): Projected from TAIR, homologous to LOC_Os01g55690 (GluA-1).
- RCA: Projected from TAIR, homologous to LOC_Os11g47970 (RCAA1).
- RCA: RuBisCO activase large isoform
- PSAD-1: Projected from TAIR, homologous to LOC_Os08g44680 (PSI-D).
- SSIV (SS4): Projected from TAIR, homologous to LOC_Os01g52250 (SSIVa).
- AT2G17550 (TRM26): Projected from TAIR, homologous to LOC_Os03g03860 (LOC_Os03g03860).
- AT2G17550 (TRM26): Unknown-UniProt ID
- AT1G47640: Projected from TAIR, homologous to LOC_Os03g55730 (SSA2 ).
- AT1G47640: 10 kDa prolamin precursor
- AT3G29130: Projected from TAIR, homologous to LOC_Os03g43910 ( LOC_Os03g43910).
- GLN1;1 (GSR 1): Projected from TAIR, homologous to LOC_Os02g50240 (GLN1-1).
- GLN1;1 (GSR 1): Glutamine synthetase cytosolic isozyme 1-1, also called RGS28 and GS1;1
- MPK5: UniProt:MPK3, BIMK1, MAP3, MAPK2, MPK5
- GCPE (HDS): Projected from TAIR, homologous to LOC_Os02g39160 (HDS1).
- GCPE (HDS): 4-hydroxy-3-methylbut-2-en-1-yl diphosphate synthase 1
- SCL8: Projected from TAIR, homologous to LOC_Os02g45760 (SCR-like).
- SCL8: Scarecrow transcriptional regulator-like protein
- CYP76C2: Projected from TAIR, homologous to LOC_Os10g08474 (CYP450 ).
- CYP76C2: AP2 transcription factor
- TRAB1: Interaction with Wsi18 and Lea3 by orthology to H vulgare bZIP transcription factor TRAB1, ABA RESPONSIVE ELEMENT 1=ABA1
- YSL15: YELLOW STRIPE LIKE 15
- IREG2: Projected from TAIR, homologous to LOC_Os06g36450 (ferroportin1).
- BMY2: Projected from TAIR, homologous to LOC_Os02g03690 (Bam 9).
- PSAK: Projected from TAIR, homologous to LOC_Os07g05480 (Photosystem I RC subunit ).
- SSI1 (SS1): Projected from TAIR, homologous to LOC_Os06g06560 (SSI).
- AT3G05500: Projected from TAIR, homologous to LOC_Os07g47510 (Stress-related protein).
- PLC2: Projected from TAIR, homologous to LOC_Os07g49330 (Phospholipase C).
- At-A/N-InvE (INV-E): Projected from TAIR, homologous to LOC_Os02g32730 (INV3).
- At-A/N-InvE (INV-E): Neutral/alkaline invertase 3 Assigned as NA-INV1 by Nemeth D and Hanumappa M (10/21/2010)
- AT5G05010: Projected from TAIR, homologous to LOC_Os01g61710 (Delta-COP).
- AT5G05010: Delta coatamer
- SSII-2: Also called ALK
- MCM2: Projected from TAIR, homologous to LOC_Os11g29380 (MCM2).
- RAB18: Projected from TAIR, homologous to LOC_Os11g26790 (Rab21).
- RAB18: ABA related water stress + cold stress
- TCH2: Projected from TAIR, homologous to LOC_Os05g13580 (CML18).
- GRF7: Projected from TAIR, homologous to LOC_Os08g33370 (GF14c).
- UGP (UGP1): Projected from TAIR, homologous to LOC_Os09g38030 (UGP1 ).
- ATGSNOR1 (HOT5): Projected from TAIR, homologous to LOC_Os02g57040 (FDH).
- ATGSNOR1 (HOT5): Alcohol dehydrogenase class 3; Also called FALDH, GSH-FDH (Glutathione-dependent formaldehyde dehydrogenase)
- AT3G01490: Projected from TAIR, homologous to LOC_Os05g50190 (LOC_Os05g50190).
- AT3G01490: Protein Kinase-UniProt ID
- ELF9: Projected from TAIR, homologous to LOC_Os04g41910 (LOC_Os04g41910).
- AT5G53390 (FOP1): Projected from TAIR, homologous to LOC_Os05g48260 (RIR 1b).
- SSP5: Projected from TAIR, homologous to LOC_Os07g10690 (CPL1).
- SSP5: Seed Shattering
- FKF1: Projected from TAIR, homologous to LOC_Os11g34460 (FBO10).
- FKF1: Adagio-like protein 3 Cytochrome P450
- AT1G77060: Projected from TAIR, homologous to LOC_Os12g08760 (OsCCP ).
- AT1G77060: Assigned as OsCCP by Nemeth D and Hanumappa M (10/21/2010) carboxyvinyl-carboxyphosphonate phosphorylmutase
- JA cmtr: Putative S-adenosyl-L-methionine Subtilisin N-terminal Region
- ISA2 (DBE1): Projected from TAIR, homologous to LOC_Os05g32710 (ISA2).
- BMY9 (BAM2): Projected from TAIR, homologous to LOC_Os09g39570 (Bam 6).
- PROLM28: Prolamin precursor, protein also called PPROL 17
- PUM8: Projected from TAIR, homologous to LOC_Os12g31000 (Pumilio ).
- PUM8: Leucine rich repeat
- ZIP10: Projected from TAIR, homologous to LOC_Os03g46470 (IRT1).
- ATOPT3: Projected from TAIR, homologous to LOC_Os03g54000 (Oligopeptide transporter 3).
- AT5G49710: Projected from TAIR, homologous to LOC_Os02g54080 (MADS-box IL).
- AT4G32260 (PDE334): Projected from TAIR, homologous to LOC_Os03g17070 (ATP synthase).
- CRU1 (CRA1): Projected from TAIR, homologous to LOC_Os02g15169 (GluB-1A).
- CRU1 (CRA1): UniProt ID: P14323
- MLA10: Ankyrin repeat
- RPK-TMK1 precursor: receptor protein kinase TMK1 precursor
- PI: Projected from TAIR, homologous to LOC_Os01g66030 (MADS 2).
- AT1G67890: Projected from TAIR, homologous to LOC_Os12g37570 (LOC_Os12g37570).
- AT1G67890: Protein Kinase-UniProt ID
- EBP89: Also called EREBP1